The VasX Toxin (VasX) Family (TC 1.C.131)
=========================================

Transporter Classification Database family. Class 1: Channels/Pores; subclass 1.C: Pore-Forming Toxins (Proteins and Peptides).

The VasX Toxin (VasX) Family

VasX, a unique toxin, requires a functional T6SS for secretion. Deletion of vasX does not affect export or enzymatic function of the structural T6SS proteins Hcp and VgrG-1, showing that VasX is dispensable for the assembly and is not a component of the physical translocon complex. VasX localizes to the bacterial membrane, interacts with membrane lipids, and is a virulence factor, as a V. cholerae mutant lacking vasX exhibits a phenotype of attenuated virulence toward Dictyostelium discoideum.(Miyata et al. 2011).

Miyata et al. 2013 described a dual expression profile of the T6SS immunity protein-encoding genes tsiV1, tsiV2, and tsiV3 that provide pandemic V. cholerae strains with T6SS immunity and allows T6SS-silent strains to maintain immunity against attacks by T6SS-active bacterial neighbors. The dual expression profile allows transcription of the three genes encoding immunity proteins independently of other T6SS proteins encoded within the same operon. One of these immunity proteins, TsiV2, protects against the T6SS effector VasX which is encoded immediately upstream of tsiV2. VasX is a secreted, lipid-binding protein. The presence of an internal promoter in the open reading frame of vasX drives expression of the downstream gene tsiV2. Furthermore, VasX acts in conjunction with VasW, an accessory protein to VasX, to compromise the inner membrane of prokaryotic target cells. The dual regulatory profile of the T6SS immunity protein-encoding genes tsiV1, tsiV2, and tsiV3 permits V. cholerae to tightly control T6SS gene expression while maintaining immunity to T6SS activity (Miyata et al. 2013).

By systemically mutating the active sites of 3 Vibrio cholerae effectors, TseL, VasX, and VgrG3, Liang et al. 2019 showed that their physical presence but not their activities is crucial for T6SS assembly. Catalytic mutants of TseL and VgrG3 and truncated VasX mutations abolished the killing of the effector-cognate immunity mutants. The VasX-mediated antimicrobial activity is solely dependent on the C-terminal colicin domain. Removal of the colicin domain abolished VasX secretion and reduced T6SS assembly, while deletion of the colicin internal loop abolished its toxicity but had little effect on secretion and assembly (Liang et al. 2019).